FlrR regulon
Lactobacillus sakei subsp. sakei 23K, RegPrecise 3

Biological process: Drug resistance
Regulator family: TetR
Regulator locus tag: LSA1054
Regulog: FlrR - Lactobacillaceae
Regulator type: Transcription factor
Regulation mode: repressor
Size: 2 genes in 2 operons
Method: comparative genomics reconstruction; positions are relative to the first gene's start codon

Regulated operons:
Operon flr
  Site: TGTTACAAGTGTAACG at -33 (score 6.1)
  flr (LSA1053): putative NADPH-dependent flavonoid reductase
Operon flrR
  Site: CGTTACACTTGTAACA at -95 (score 6.1)
  flrR (LSA1054): Predicted drug resistance transcriptional regulator, TetR family
